Regulator: BDH2
Type: protein
Organism: Homo sapiens
Identifier: Q9BUT1
Protein name: Dehydrogenase/reductase SDR family member 6

Targets:
- BDH2 up-regulates the quantity of NADH(2-) (small molecule) by chemical modification. PMID 16380372
- BDH2 up-regulates the quantity of acetoacetate (small molecule) by chemical modification. PMID 16380372
- BDH2 up-regulates the quantity of hydron (small molecule) by chemical modification. PMID 16380372
- BDH2 down-regulates the quantity of (R)-3-hydroxybutyrate (small molecule) by chemical modification. PMID 16380372
- BDH2 down-regulates the quantity of NAD(1-) (small molecule) by chemical modification. PMID 16380372